Reaction: H(+) [side 1] + ADP [side 1] + Phosphatidylserine (dihexadecanoyl, n-C16:0) [side 2] + phosphate [side 1] = ATP [side 1] + Phosphatidylserine (dihexadecanoyl, n-C16:0) [side 1] + H2O [side 1]
Mass and charge balanced. Transport between compartments.
Compounds:
- H(+) (MNXM1; mnx:PROTON), H, charge 1, SMILES [H+]
- ADP (MNXM40333; chebi:456216), C10H12N5O10P2, charge -3, SMILES NC1=NC=NC2=C1N=CN2[C@@H]1O[C@H](COP(=O)([O-])OP(=O)([O-])[O-])[C@@H](O)[C@H]1O
- Phosphatidylserine (dihexadecanoyl, n-C16:0) (MNXM734047; biggM:ps160), C38H72NO10P, charge -2, SMILES CCCCCCCCCCCCCCCC(=O)OCC(COP(=O)([O-])OCCNC(=O)[O-])OC(=O)CCCCCCCCCCCCCCC
- phosphate (MNXM9; chebi:43474), HO4P, charge -2, SMILES [H]OP(=O)([O-])[O-]
- ATP (MNXM3; chebi:30616), C10H12N5O13P3, charge -4, SMILES NC1=NC=NC2=C1N=CN2[C@@H]1O[C@H](COP(=O)([O-])OP(=O)([O-])OP(=O)([O-])[O-])[C@@H](O)[C@H]1O
- H2O (WATER; mnx:WATER), H2O, charge 0, SMILES [H]O[H]

The same reaction in each source database:
- BiGG: ADP C10H12N5O10P2 [cytosol] + H+ [cytosol] + Phosphate [cytosol] + Phosphatidylserine (dihexadecanoyl, n-C16:0) [periplasm] = ATP C10H12N5O13P3 [cytosol] + H2O H2O [cytosol] + Phosphatidylserine (dihexadecanoyl, n-C16:0) [cytosol]

Names: Phosphatidylserine transport via ABC system (n-C16:0, periplasm)

Source identifiers: BiGG PS160abcpp
MetaNetX MNXR103221
